# RbsR2 regulon

Organism: Lactococcus lactis subsp. cremoris SK11
Source: RegPrecise 3
Regulator type: Transcription factor
Regulation mode: repressor
Size: 4 genes in 1 operons
Method: comparative genomics reconstruction; positions are relative to the first gene's start codon

Regulated operons:
Operon rbsR2-rbsK-rbsD-rbsA
  Site: AAATGAAAACGGATACAATC at -66 (score 6)
  rbsR2 (LACR_1803): Transcriptional repressor of ribose utilization RbsR2, LacI family
  rbsK (LACR_1802): Ribokinase (EC 2.7.1.15)
  rbsD (LACR_1801): D-ribose pyranase (D-ribose mutarotase) (EC 5.5.1.n1)
  rbsA (LACR_1800): Ribose ABC transport system, ATP-binding protein RbsA (TC 3.A.1.2.1)

Biological process: Ribose utilization
Effector: Ribose
Regulator family: LacI
Regulator locus tag: LACR_1803
Regulog: RbsR2 - Streptococcaceae
